MNXR204803: reaction in the MetaNetX namespace

Reaction: CO2 + acyl carrier protein + Myristoyl-ACP (n-C14:0ACP) + 2 NADP(+) + H2O = Dodecanoyl-ACP (n-C12:0ACP) + Malonyl-[acyl-carrier protein] + 2 NADPH
Not balanced or not checked.
Compounds:
- CO2 (MNXM13; chebi:16526), CO2, charge 0, SMILES O=C=O
- acyl carrier protein (MNXM1563620; vmhM:ACP), H4S*, charge 0, SMILES [H]S[*]([H])([H])[H]
- Myristoyl-ACP (n-C14:0ACP) (MNXM1564030; vmhM:myrsACP), C14H27OS*, charge 0, SMILES [*]SC(=O)CCCCCCCCCCCCC
- NADP(+) (MNXM5; chebi:58349), C21H25N7O17P3, charge -3, SMILES NC(=O)C1=CC=C[N+]([C@@H]2O[C@H](COP(=O)([O-])OP(=O)([O-])OC[C@H]3O[C@@H](N4C=NC5=C4N=CN=C5N)[C@H](OP(=O)([O-])[O-])[C@@H]3O)[C@@H](O)[C@H]2O)=C1
- H2O (WATER; mnx:WATER), H2O, charge 0, SMILES [H]O[H]
- Dodecanoyl-ACP (n-C12:0ACP) (MNXM1563945; vmhM:ddcaACP), C12H23OS*, charge 0, SMILES [*]SC(=O)CCCCCCCCCCC
- Malonyl-[acyl-carrier protein] (MNXM1564024; vmhM:malACP), C3H3O3S*, charge 0, SMILES [*]SC(=O)CC(=O)O
- NADPH (MNXM738702; chebi:57783), C21H26N7O17P3, charge -4, SMILES NC(=O)C1=CN([C@@H]2O[C@H](COP(=O)([O-])OP(=O)([O-])OC[C@H]3O[C@@H](N4C=NC5=C4N=CN=C5N)[C@H](OP(=O)([O-])[O-])[C@@H]3O)[C@@H](O)[C@H]2O)C=CC1

The same reaction in each source database:
- VMH FAS140ACPrev: Water + 2 Nicotinamide adenine dinucleotide phosphate + Carbon dioxide + acyl carrier protein + Myristoyl-ACP (n-C14:0ACP) => 2 Nicotinamide adenine dinucleotide phosphate - reduced + 3 h + Malonyl-[acyl-carrier protein] + Dodecanoyl-ACP (n-C12:0ACP)
